TMA20, TMA22 and HCR1 are involved in nonsense-mediated decay (NMD)
Organism: Saccharomyces cerevisiae S288C
Type: Gene Ontology causal activity model

Activities:
1. activity of TMA20 [mutant phenotype: PMID 38198768]
   is causally upstream of or within nuclear-transcribed mRNA catabolic process, nonsense-mediated decay [mutant phenotype: PMID 38198768]
2. activity of TMA22 [mutant phenotype: PMID 38198768]
   is causally upstream of or within nuclear-transcribed mRNA catabolic process, nonsense-mediated decay [mutant phenotype: PMID 38198768]
3. activity of HCR1 [mutant phenotype: PMID 38198768]
   is causally upstream of or within nuclear-transcribed mRNA catabolic process, nonsense-mediated decay [mutant phenotype: PMID 38198768]

Gene products: HCR1, TMA20, TMA22